Possible Homo sapiens genes, matched automatically to the figure's text: ADIPOR1, ADIPOR2, PPARA, VCAM1, ICAM1

Caption: Proposed signaling mechanisms of adiponectin in prevention of ischemic stroke. Signaling through AdipoR1 and AdipoR2 can reduce formation of atheroma. AdipoR1 activates the AMP-activated protein kinase (AMPK) pathway resulting in phosphorylation of protein kinase B (Akt) and activation of vascular endothelial growth factor (VEGF). Activation of Akt through calcium calmodulin kinase kinase (CAMKK), phosphatidylinositol-4,5-bisphosphate 3-kinase (PI3K), and AMPK contributes to activation of endothelial nitric oxide synthase (eNOS). Additionally, AMPK and VEGF also increase eNOS activity leading to nitric oxide (NO) production. Increase in production of NO leads to vasodilation, which is beneficial in prevention of atheroma and ischemia. Adiponectin signaling reduces vascular cell adhesion molecule 1 (VCAM-1) and intracellular adhesion molecule 1 (ICAM-1), and these adhesion molecules increase atheroma size. Peroxisome proliferator-activated receptor alpha (PPARα) also reduces VCAM-1 and ICAM-1, and PPARα is activated by AdipoR2 signaling. PPARγ increases production of adiponectin and also leads to reduction of VCAM-1 and ICAM-1. This figure was produced using Servier Medical Art (http://www.servier.com/).
Paper: Role of Adiponectin in Central Nervous System Disorders. Jenna Bloemer, et al. Neural Plast. 2018;2018:4593530. PMC6087588, F2
Pathway figure: Proposed signaling mechanisms of adiponectin in prevention of ischemic stroke
